# C-X-C chemokine receptor type 4 (gene CXCR4, UniProt P25930, HMDBP13788); also called CXC-R4, CXCR-4, Fusin, LCR1, Leukocyte-derived seven transmembrane domain receptor, Stromal cell-derived factor 1 receptor, LESTR, SDF-1 receptor

Organism: Bos taurus
Specific function: Receptor for the C-X-C chemokine CXCL12/SDF-1 that transduces a signal by increasing intracellular calcium ion levels and enhancing MAPK1/MAPK3 activation. Involved in the AKT signaling cascade (By similarity). Plays a role in regulation of cell migration, e.g. during wound healing. Acts as a receptor for extracellular ubiquitin; leading to enhanced intracellular calcium ions and reduced cellular cAMP levels. Binds bacterial lipopolysaccharide (LPS) et mediates LPS-induced inflammatory response, including TNF secretion by monocytes (By similarity). Involved in hematopoiesis and in cardiac ventricular septum formation. Also plays an essential role in vascularization of the gastrointestinal tract, probably by regulating vascular branching and/or remodeling processes in endothelial cells. Involved in cerebellar development. In the CNS, could mediate hippocampal-neuron survival (By similarity).
Domains: 7tm_1 (PF00001), CXCR4_N (PF12109)

## Pathways
Axon guidance (map04360); Calcium signaling pathway (map04020); Chemokine signaling pathway (map04062); Cytokine-cytokine receptor interaction (map04060); Endocytosis (map04144); Human cytomegalovirus infection (map05163); Human immunodeficiency virus 1 infection (map05170); Intestinal immune network for IgA production (map04672); Leukocyte transendothelial migration (map04670); Regulation of actin cytoskeleton (map04810); Viral protein interaction with cytokine and cytokine receptor (map04061)

## Associated metabolites
Lipopolysaccharide

## Gene Ontology
Biological process: cellular response to cytokine stimulus; calcium-mediated signaling; regulation of cell adhesion; cell chemotaxis; regulation of chemotaxis; CXCL12-activated CXCR4 signaling pathway; positive regulation of macrophage migration inhibitory factor signaling pathway; brain development; neurogenesis; elevation of cytosolic calcium ion concentration; response to hypoxia; immune response
Cellular component: cell junction; external side of plasma membrane; lysosome; plasma membrane; cell leading edge; late endosome; early endosome; integral to membrane; protein-containing complex
Molecular function: ubiquitin binding; actin binding; C-C chemokine binding; C-C chemokine receptor activity; C-X-C motif chemokine 12 receptor activity; ubiquitin protein ligase binding; myosin light chain binding

## References
PMID 8234909, PMID 1661837